Thiamine diphosphate biosynthesis in Bacillus cereus (strain B4264)

Class: Cofactor biosynthesis

Member: Phosphomethylpyrimidine synthase, gene thiC (BCB4264_A5347), UniProt B7HEM8, EC 4.1.99.17
  5-amino-1-(5-phospho-beta-D-ribosyl)imidazole + S-adenosyl-L-methionine = 4-amino-2-methyl-5-(phosphooxymethyl)pyrimidine + CO + 5'-deoxyadenosine + formate + L-methionine + 3 H(+) [RHEA:24840]
  Cofactors: [4Fe-4S] cluster
  Evidence for the pathway: by sequence model
Member: Thiazole synthase, gene thiG (BCB4264_A0789), UniProt B7HDF2, EC 2.8.1.10
  [ThiS sulfur-carrier protein]-C-terminal-Gly-aminoethanethioate + 2-iminoacetate + 1-deoxy-D-xylulose 5-phosphate = [ThiS sulfur-carrier protein]-C-terminal Gly-Gly + 2-[(2R,5Z)-2-carboxy-4-methylthiazol-5(2H)-ylidene]ethyl phosphate + 2 H2O + H(+) [RHEA:26297]
  Location: Cytoplasm
  Function: Catalyzes the rearrangement of 1-deoxy-D-xylulose 5-phosphate (DXP) to produce the thiazole phosphate moiety of thiamine. Sulfur is provided by the thiocarboxylate moiety of the carrier protein ThiS. In vitro, sulfur can be provided by H(2)S.
  Evidence for the pathway: by sequence model
Member: Probable tRNA sulfurtransferase, gene thiI (BCB4264_A4756), UniProt B7H703, EC 2.8.1.4
  [ThiI sulfur-carrier protein]-S-sulfanyl-L-cysteine + a uridine in tRNA + 2 reduced [2Fe-2S]-[ferredoxin] + ATP + H(+) = [ThiI sulfur-carrier protein]-L-cysteine + a 4-thiouridine in tRNA + 2 oxidized [2Fe-2S]-[ferredoxin] + AMP + diphosphate [RHEA:24176]
  [ThiS sulfur-carrier protein]-C-terminal Gly-Gly-AMP + S-sulfanyl-L-cysteinyl-[cysteine desulfurase] + AH2 = [ThiS sulfur-carrier protein]-C-terminal-Gly-aminoethanethioate + L-cysteinyl-[cysteine desulfurase] + A + AMP + 2 H(+) [RHEA:43340]
  Location: Cytoplasm
  Evidence for the pathway: by sequence model

Sub-pathway: 4-methyl-5-(2-phosphoethyl)-thiazole from 5-(2-hydroxyethyl)-4-methylthiazole
Step 1 of 1: Hydroxyethylthiazole kinase, gene thiM (BCB4264_A0439), UniProt B7H7H4, EC 2.7.1.50
  5-(2-hydroxyethyl)-4-methylthiazole + ATP = 4-methyl-5-(2-phosphooxyethyl)-thiazole + ADP + H(+) [RHEA:24212]
  Cofactors: Mg(2+)
  Function: Catalyzes the phosphorylation of the hydroxyl group of 4-methyl-5-beta-hydroxyethylthiazole (THZ).
  Evidence for the pathway: by sequence model

Sub-pathway: thiamine phosphate from 4-amino-2-methyl-5-diphosphomethylpyrimidine and 4-methyl-5-(2-phosphoethyl)-thiazole
Step 1 of 1: Thiamine-phosphate synthase, gene thiE (BCB4264_A0440), UniProt B7H7H5, EC 2.5.1.3
  2-[(2R,5Z)-2-carboxy-4-methylthiazol-5(2H)-ylidene]ethyl phosphate + 4-amino-2-methyl-5-(diphosphooxymethyl)pyrimidine + 2 H(+) = thiamine phosphate + CO2 + diphosphate [RHEA:47844]
  2-(2-carboxy-4-methylthiazol-5-yl)ethyl phosphate + 4-amino-2-methyl-5-(diphosphooxymethyl)pyrimidine + 2 H(+) = thiamine phosphate + CO2 + diphosphate [RHEA:47848]
  4-methyl-5-(2-phosphooxyethyl)-thiazole + 4-amino-2-methyl-5-(diphosphooxymethyl)pyrimidine + H(+) = thiamine phosphate + diphosphate [RHEA:22328]
  Cofactors: Mg(2+)
  Function: Condenses 4-methyl-5-(beta-hydroxyethyl)thiazole monophosphate (THZ-P) and 2-methyl-4-amino-5-hydroxymethyl pyrimidine pyrophosphate (HMP-PP) to form thiamine monophosphate (TMP).
  Evidence for the pathway: by sequence model
